Pathway: tetrahydrofolate interconversion
Organism: Legionella pneumophila (strain Corby)

Class: One-carbon metabolism

Member: Bifunctional protein FolD, gene folD (LPC_0722), UniProt A5IBF0, EC 1.5.1.5, 3.5.4.9
  (6R)-5,10-methylene-5,6,7,8-tetrahydrofolate + NADP(+) = (6R)-5,10-methenyltetrahydrofolate + NADPH [RHEA:22812]
  (6R)-5,10-methenyltetrahydrofolate + H2O = (6R)-10-formyltetrahydrofolate + H(+) [RHEA:23700]
  Function: Catalyzes the oxidation of 5,10-methylenetetrahydrofolate to 5,10-methenyltetrahydrofolate and then the hydrolysis of 5,10-methenyltetrahydrofolate to 10-formyltetrahydrofolate.
  Evidence for the pathway: by sequence model
Member: Serine hydroxymethyltransferase, gene glyA (LPC_2567), UniProt A5IGI2, EC 2.1.2.1
  (6R)-5,10-methylene-5,6,7,8-tetrahydrofolate + glycine + H2O = (6S)-5,6,7,8-tetrahydrofolate + L-serine [RHEA:15481]
  Cofactors: pyridoxal 5'-phosphate
  Location: Cytoplasm
  Function: Catalyzes the reversible interconversion of serine and glycine with tetrahydrofolate (THF) serving as the one-carbon carrier. This reaction serves as the major source of one-carbon groups required for the biosynthesis of purines, thymidylate, methionine, and other important biomolecules. Also exhibits THF-independent aldolase activity toward beta-hydroxyamino acids, producing glycine and aldehydes, via a retro-aldol mechanism.
  Evidence for the pathway: by sequence model
